Automatic matches of the figure's words to Homo sapiens gene names (unchecked): MAPK10, MAPK8, ENDOG, AIFM1, MAPK9, BAX

Caption: β-lap induces mitochondrial apoptotic cell death in a NQO1-dependent manner. The induction of ER stress by β-lap is substantially required for JNK activation which triggers mitochondria-mediated cell death pathway. In detail, JNK activation induces cleavage of Bax and mitochondrial translocation of cleaved Bax, which causes disruption of mitochondrial membrane potential, and subsequent nuclear translocation of AIF and Endo G. Understanding these signaling pathways that we elucidated in this study may provide useful insights into improvement in therapeutic efficacy of the design of NQO1-targeted cancer therapies.
Paper: Endoplasmic Reticulum Stress-Induced JNK Activation Is a Critical Event Leading to Mitochondria-Mediated Cell Death Caused by β-Lapachone Treatment. Hyemi Lee, et al. PLoS One. 2011;6(6):e21533. PMC3127577, F7
Pathway figure: Endoplasmic Reticulum Stress-Induced JNK Activation Is a Critical Event Leading to Mitochondria-Mediated Cell Death Caused by Beta-Lapachone Treatment
